Organism: Bifidobacteriaceae
Source: RegPrecise 3
Regulator type: Transcription factor
Genomes: Bifidobacterium adolescentis ATCC 15703 (3 genes); Bifidobacterium breve DSM 20213 (3 genes)
Most common sites: AAAAAAGTATCA

Regulated gene orthologs, most conserved first:
- rbtT (Ribitol/Xylitol/Arabitol transporter, MFS superfamily): 2 of 2 genomes (BAD_0316, BIFBRE_00266)
- xylD (Xylitol dehydrogenase (EC 1.1.1.9)): 2 of 2 genomes (BAD_0317, BIFBRE_00267)
- rbtR (Transcriptional regulator for polyol utilization, AraC family): 2 of 2 genomes (BAD_0318, BIFBRE_00268)

Regulog: RbtR - Bifidobacteriaceae
Biological process: Ribitol utilization; Xylitol utilization
Regulator family: AraC
